A compound

[Properties]
- Formula: C33H47NO13
- Exact mass: 665.3047
- Mol weight: 665.72
- Sequence: 0 Mak  1 Mad  2 Mad  3 Mad  4 Mad  5 Mak  6 Mak  7 Mtk  8 Man 9 Mak  10 Mad  11 Mad  12 Man
- Type: PK
- Organism: Streptomyces natalensis
- Gene: 0 pimS0 [UP:Q9X992]; 1-4 pimS1 [UP:Q9X993]; 5-10 pimS2 [UP:Q9EWA1]; 11 pimS3 [UP:Q9EWA2]; 12 pimS4 [UP:Q9EWA3]

[Pathways]
- Type I polyketide structures (map01052)

[Classification]
- Lipids > PK  Polyketides > PK06 Polyenes
- Pesticides > Pesticides > Fungicides > Antibiotic fungicides

The compound described above: Natamycin
KEGG compound C08073
Also called: Pimaricin

[Comment]
- Same as: D00884

[Cross-references]
- CAS: 7681-93-8
- PubChem: 10273
- ChEBI: 7488
- J-GLOBAL: J3.429K
